Where are we in 2021 with heart failure with reduced ejection fraction?—current outlook and expectations from new promising clinical trials
Where are we in 2021 with heart failure with reduced ejection fraction?—current outlook and expectations from new promising clinical trials. Agnieszka Dębska-Kozłowska, et al. Heart Fail Rev. 2022;27(2):419-430. PMC8898246, F2

Pathways of synthesis and release of B-type natriuretic peptide and a pivotal role of cyclic guanosine monophosphate pathway modulation with sacubitril and vericiguat in heart failure outcome [–]. BNP B-type natriuretic peptide, cGMP cyclic guanosine monophosphate, GC guanyl cyclase, GTP guanosine triphosphate, NPPB natriuretic peptide B, NPRA natriuretic peptide receptor A, NT-proBNP N-terminal prohormone of BNP, pGC particulate guanylate cyclase, sGC soluble guanylate cyclase

Automatic matches of the figure's words to Homo sapiens gene names (unchecked): NPPB, PGC, CORIN, FURIN
